Organism: Escherichia coli K-12 MG1655
Source: RegulonDB 14.5
Location: 1146794-1153180, forward strand
Promoter sequences: the transcription start is the capital letter

Genes in order:
1. yceD (b1088): DUF177 domain-containing protein YceD
2. rpmF (b1089): 50S ribosomal subunit protein L32
3. plsX (b1090): putative phosphate acyltransferase
4. fabH (b1091): 3-oxoacyl-[acyl carrier protein] synthase 3
5. fabD (b1092): [acyl-carrier-protein] S-malonyltransferase
6. fabG (b1093): 3-oxoacyl-[acyl-carrier-protein] reductase FabG
7. acpP (b1094): acyl carrier protein
8. fabF (b1095): 3-oxoacyl-[acyl carrier protein] synthase 2

Transcription units:
- rpmF, plsX, fabH, fabD, fabG, from promoter rpmFp, start -29 from rpmF, sequence acccatttgccgtattagccagcttaaagcgtaagtaattggtgctccccgttggatcggGgataaaccgtaattgaggag. Strong evidence, PMID 7635191.
- acpP, from promoter acpPp (sigma70), start -40 from acpP, sequence atcgtggtaagacctgccgggatttagttgcaaatttttcaacattttatacactacgaaAaccatcgcgaaagcgagttt; ends at a mapped terminator. Strong evidence, PMID 1556094, 8655562, 1505031.
- fabF. Strong evidence, PMID 8655562.
- plsX, fabH, fabD, fabG, from promoter plsXp (sigma70), start -44 from plsX, sequence ggccgcaaggtcatcgctaagtaatcacgcatctgcgtgatgaagcttagtgaggattttCcccaggcaactggggaaaga. Strong evidence, PMID 9642179, 8649995, 2477362.
- fabH, fabD, fabG, from promoter fabHp, start -243 from fabH, sequence ggcgattcagtcacctcaaccccgaccagtataacggcgcctgtctgttaggattgcgcgGcacggtgataaaaagtcatg; activated by FadR; repressed by DksA-ppGpp. Weak evidence, PMID 8649995.
- acpP, fabF, from promoter acpPp (sigma70), start -40 from acpP, sequence atcgtggtaagacctgccgggatttagttgcaaatttttcaacattttatacactacgaaAaccatcgcgaaagcgagttt. Strong evidence, PMID 8655562.
- fabD, fabG, acpP. Strong evidence, PMID 8655562.
- fabG, acpP. Strong evidence, PMID 1556094, 8655562.
- yceD, rpmF, from promoter yceDp1, start -145 from yceD, sequence taggcatatttttttccatcagatatagcgtattgatgatagccattttaaactatgcgcTtcgttttgcaggttgatgtt. Strong evidence, PMID 2477362, 12754220.
- yceD, rpmF, from promoter yceDp2, start -3 from yceD, sequence aggcaaccacaggctgcctttttctttgactctatgacgttacaaagttaatatgcgcgcCctatgcaaaaggtaaaatta. Strong evidence, PMID 2477362, 12754220.

Operon: rpmF-plsX-fabHDG
